Reaction catalysed:
- 3-hydroxy-5-methyl-1-naphthoate + S-adenosyl-L-methionine = 3-methoxy-5-methyl-1-naphthoate + S-adenosyl-L-homocysteine + H(+)
Rhea reactions: 3-hydroxy-5-methyl-1-naphthoate + S-adenosyl-L-methionine = 3-methoxy-5-methyl-1-naphthoate + S-adenosyl-L-homocysteine + H(+) (RHEA:18577)
Pathways recorded on its proteins:
- Antibiotic biosynthesis (1)

Swiss-Prot proteins (1 in 1 organisms):
- Streptomyces sahachiroi: aziB2 (B4XY98)

This is EC 2.1.1.302, 3-hydroxy-5-methyl-1-naphthoate 3-O-methyltransferase.
Class: Transferases (EC 2.-.-.-) > Transferring one-carbon groups (EC 2.1.-.-) > Methyltransferases (EC 2.1.1.-)
Comments:
- The enzyme from the bacterium Streptomyces sahachiroi is involved in the biosynthesis of 3-methoxy-5-methyl-1-naphthoate, a component of of the the antitumor antibiotic azinomycin B.
